Organism: Lactococcus lactis subsp. cremoris (strain SK11)

Sub-pathway: L-threonine from L-aspartate
Step 4 of 5: Homoserine kinase, gene thrB (LACR_1281), UniProt Q02Z13, EC 2.7.1.39
  L-homoserine + ATP = O-phospho-L-homoserine + ADP + H(+) [RHEA:13985]
  Location: Cytoplasm
  Evidence for the pathway: by sequence model

Pathway: L-threonine biosynthesis (amino-acid biosynthesis) in Lactococcus lactis subsp. cremoris (strain SK11).
